Left side:
- 5-dehydroepisterol [ergosta-5,7,24(28)-trien-3β-ol]: CHEBI:52972; formula C28H44O, charge 0; SMILES C=C(CC[C@@H](C)[C@H]1CC[C@H]2C3=CC=C4C[C@@H](O)CC[C@]4(C)[C@H]3CC[C@]12C)C(C)C
- NADP(+) [NADP(3−)]: CHEBI:58349; formula C21H25N7O17P3, charge -3; SMILES NC(=O)c1ccc[n+]([C@@H]2O[C@H](COP(=O)([O-])OP(=O)([O-])OC[C@H]3O[C@@H](n4cnc5c(N)ncnc54)[C@H](OP(=O)([O-])[O-])[C@@H]3O)[C@@H](O)[C@H]2O)c1
- 2 x H2O [water]: CHEBI:15377; formula H2O, charge 0; SMILES O
Right side:
- ergosta-5,7-dien-3betabeta-ol [ergosta-5,7-dien-3β-ol]: CHEBI:66918; formula C28H46O, charge 0; SMILES CC(C)[C@@H](C)CC[C@@H](C)[C@H]1CC[C@H]2C3=CC=C4C[C@@H](O)CC[C@]4(C)[C@H]3CC[C@]12C
- NADPH [NADPH(4−)]: CHEBI:57783; formula C21H26N7O17P3, charge -4; SMILES NC(=O)C1=CN([C@@H]2O[C@H](COP(=O)([O-])OP(=O)([O-])OC[C@H]3O[C@@H](n4cnc5c(N)ncnc54)[C@H](OP(=O)([O-])[O-])[C@@H]3O)[C@@H](O)[C@H]2O)C=CC1
- O2 [dioxygen]: CHEBI:15379; formula O2, charge 0; SMILES O=O
- H(+) [hydron]: CHEBI:15378; formula H, charge 1; SMILES [H+]
Reaction SMILES (left to right): [H][C@@]12CC[C@]([H])([C@H](C)CCC(=C)C(C)C)[C@@]1(C)CC[C@@]1([H])/C2=C\C=C2\C[C@@H](O)CC[C@@]21C.NC(=O)C1=CC=C[N+]([C@@H]2O[C@H](COP(=O)([O-])OP(=O)([O-])OC[C@H]3O[C@@H](N4C=NC5=C4N=CN=C5N)[C@H](OP(=O)([O-])[O-])[C@@H]3O)[C@@H](O)[C@H]2O)=C1.[H]O[H].[H]O[H]>>[H][C@@]12CC[C@]([H])([C@H](C)CC[C@H](C)C(C)C)[C@@]1(C)CC[C@@]1([H])/C2=C\C=C2\C[C@@H](O)CC[C@@]21C.NC(=O)C1=CN([C@@H]2O[C@H](COP(=O)([O-])OP(=O)([O-])OC[C@H]3O[C@@H](N4C=NC5=C4N=CN=C5N)[C@H](OP(=O)([O-])[O-])[C@@H]3O)[C@@H](O)[C@H]2O)C=CC1.O=O.[H+]
Status: approved, chemically balanced.

Literature: PMID:21741494

These participants make up RHEA:34011: 5-dehydroepisterol + NADP(+) + 2 H2O = ergosta-5,7-dien-3betabeta-ol + NADPH + O2 + H(+)
